Pathway figure: Schematic illustration of the molecular anatomy of the endosialin promoter and regulatory pathways induced by hypoxia and cell density
Paper: Hypoxia upregulates expression of human endosialin gene via hypoxia-inducible factor 2. A Ohradanova, et al. Br J Cancer. 2008 Oct 21;99(8):1348-1356. PMC2570523, F7
Candidate Homo sapiens genes, from OCR of the figure and alias matching: CD248, ETS1, SETD2, SP1

Caption: Schematic illustration of the molecular anatomy of the endosialin promoter and regulatory pathways induced by hypoxia and cell density. Distal part of the promoter contains adjacent hypoxia-responsive element (HRE) and ETS transcription factor-binding site (EBS) element and transmits hypoxic signalling through hypoxia-inducible factor (HIF)-2 directly binding to DNA and cooperating with Ets-1. Proximal part of the promoter contains two EBS elements (but not HRE) and hypoxia signalling is mediated by HIF-2 through Ets-1 and two EBS elements. High cell density contributes to endosialin activation by means of SP1-binding sites in the proximal promoter and partially feeds the hypoxic pathway by pericellular hypoxia. Moreover, hypoxia might influence activation of endosialin indirectly through HIF-1 that upregulates expression of Ets-1, which in turn upregulates expression of SP1. On the basis of this model, hypoxia and density cross-talk to induce endosialin transcription.
